Ligand: olinciguat
Type: synthetic organic

Targets:
1. Guanylyl cyclase, α1β1 [GUCY1A1|GUCY1B1] (activator, activation, selective; human; PMID 29859918)
2. Guanylyl cyclase, α2β1 [GUCY1A2|GUCY1B1] (activator, activation, selective; human; PMID 29859918)